A KEGG module

## Reaction steps
1. D-Glucose 6-phosphate => 3-Dehydro-D-glucose 6-phosphate. D-Glucose 6-phosphate + NAD+ <=> 3-Dehydro-D-glucose 6-phosphate + NADH + H+ (R10519, EC 1.1.1.361); catalysed by glucose-6-phosphate 3-dehydrogenase (ntdC, K18652).
2. 3-Dehydro-D-glucose 6-phosphate => Kanosamine 6-phosphate. Kanosamine 6-phosphate + 2-Oxoglutarate <=> 3-Dehydro-D-glucose 6-phosphate + L-Glutamate (R10698, EC 2.6.1.104); catalysed by 3-dehydro-glucose-6-phosphate---glutamate transaminase (ntdA, K18653).
3. Kanosamine 6-phosphate => Kanosamine. Kanosamine 6-phosphate + H2O <=> Kanosamine + Orthophosphate (R10547, EC 3.1.3.92); catalysed by kanosamine-6-phosphate phosphatase (ntdB, K18654).

## Required orthologs, block by block
1. glucose-6-phosphate 3-dehydrogenase (ntdC, K18652)
2. 3-dehydro-glucose-6-phosphate---glutamate transaminase (ntdA, K18653)
3. kanosamine-6-phosphate phosphatase (ntdB, K18654)

## Logical definition
K18652 K18653 K18654

## Organisms with the complete set
77 genomes: Bacteria 77
Including Bacillus subtilis subsp. subtilis 168

This module is Kanosamine biosynthesis, glucose-6P => kanosamine.
KEGG module M00877
Class: Pathway modules > Biosynthesis of other secondary metabolites > Biosynthesis of other antibiotics

## Pathways
Biosynthesis of various antibiotics (map00998)
Metabolic pathways (map01100)
Biosynthesis of secondary metabolites (map01110)

## References
Vetter ND et al. A previously unrecognized kanosamine biosynthesis pathway in Bacillus subtilis. J Am Chem Soc 135:5970-3 (2013) PMID:23586652
